MNXR200916: 2-hydroxyacyl-CoA lyase

Reaction: an (R)-2-hydroxy-long-chain-fatty acyl-CoA (MNXM1133664) = a long-chain fatty aldehyde (MNXM726974) + formyl-CoA (MNXM738242)
Not balanced or not checked.
Compounds:
- an (R)-2-hydroxy-long-chain-fatty acyl-CoA (MNXM1133664; chebi:170012), C23H33N7O18P3S*, charge -4, SMILES [*][C@@H](O)C(=O)SCCNC(=O)CCNC(=O)[C@H](O)C(C)(C)COP(=O)([O-])OP(=O)([O-])OC[C@H]1O[C@@H](N2C=NC3=C2N=CN=C3N)[C@H](O)[C@@H]1OP(=O)([O-])[O-]
- a long-chain fatty aldehyde (MNXM726974; chebi:17176), CHO*, charge 0, SMILES [*]C=O
- formyl-CoA (MNXM738242; chebi:57376), C22H32N7O17P3S, charge -4, SMILES CC(C)(COP(=O)([O-])OP(=O)([O-])OC[C@H]1O[C@@H](N2C=NC3=C2N=CN=C3N)[C@H](O)[C@@H]1OP(=O)([O-])[O-])[C@@H](O)C(=O)NCCC(=O)NCCSC=O
EC numbers: 4.1.2.63 (2-hydroxyacyl-CoA lyase)

The same reaction in each source database:
- Rhea 67444: an (R)-2-hydroxy-long-chain-fatty acyl-CoA = a long-chain fatty aldehyde + formyl-CoA
